Curated chemical-gene interactions, Comparative Toxicogenomics Database
Organism: Mus musculus

The compound affects the expression of mRNA:
- Atp5f1b, Atp5mc1, Atp5mc3, Atp5pb, Atp5pf, Cox11, Cox17, Cox5b, Cox6a1, Cox6b1, Cox7a2, Cpt1a, Ndufa1, Ndufa10, Ndufa12, Ndufa13, Ndufa5, Ndufa8, Ndufa9, Ndufab1, Ndufb10, Ndufb2, Ndufb3, Ndufb5, Ndufb6, Ndufb7, Ndufs1, Ndufs2, Ndufs3, Ndufs4, Ndufs8, Ndufv1, Ndufv2, Ogdh, Park7, Psen1, Sdha, Sdhb, Sdhd, Sod2, Surf1, Trak1, Txn2, Txnrd2, Uqcrb, Uqcrc2 (PMID 24848797)
- Map2 (PMID 22131109)

The compound results in increased expression of mRNA:
- Bax, Casp3, Gclc, Gclm, Hmox1, Mgst1, Nfe2l2, Nqo1, Sod1 (PMID 33771660)
- Cyp2e1 (PMID 22342832)

The compound results in decreased expression of protein:
- Cebpa, Cebpb, Cebpd, Pparg (PMID 24128855)
- Abcb11, Slc10a1 (PMID 25886055)
- Fech (PMID 27438535)
- Izumo1r (PMID 33771660)

The compound results in decreased expression of mRNA:
- Cebpa, Cebpd, Gclc, Hmox1, Nqo1, Pparg (PMID 24128855)
- Bcl2, Keap1 (PMID 33771660)

The compound results in increased activity of protein:
- Alpl, Got1, Gpt (PMID 25886055)
- Nfe2l2, Nr1i3, Ppara (PMID 30203046)

The compound results in increased expression of protein:
- Alas1 (PMID 27438535)
- Il6 (PMID 19575532)

The compound results in decreased activity of protein:
- Cat (PMID 33771660)
- Cyp2e1 (PMID 39047805)

Interactions in context:
- [Rifampin co-treated with the compound] results in decreased expression of ABCB11 protein (PMID 25886055)
- [Rifampin co-treated with the compound] results in increased activity of ALPL protein (PMID 25886055)
- APOA4 affects the susceptibility to the compound (PMID 24848797)
- [the compound co-treated with Rifampin] results in increased expression of BAX protein (PMID 21419764)
- Ursodeoxycholic Acid inhibits the reaction [[the compound co-treated with Rifampin] results in increased expression of BAX protein] (PMID 21419764)
- [the compound co-treated with Rifampin] results in decreased expression of BCL2 protein (PMID 21419764)
- Ursodeoxycholic Acid inhibits the reaction [[the compound co-treated with Rifampin] results in decreased expression of BCL2 protein] (PMID 21419764)
- HGF protein inhibits the reaction [[the compound co-treated with Rifampin] results in increased activity of CASP3 protein] (PMID 23764483)
- [the compound co-treated with Rifampin] results in increased activity of CASP3 protein (PMID 21419764, 23764483)
- Ursodeoxycholic Acid inhibits the reaction [[the compound co-treated with Rifampin] results in increased activity of CASP3 protein] (PMID 21419764)
- CHPT1 affects the susceptibility to the compound (PMID 24848797)
- dendrobine inhibits the reaction [[the compound co-treated with Rifampin] results in decreased expression of CYP1A2 mRNA] (PMID 32633153)
- dendrobine inhibits the reaction [[the compound co-treated with Rifampin] results in decreased expression of CYP1A2 protein] (PMID 32633153)
- [the compound co-treated with Rifampin] results in decreased expression of CYP1A2 mRNA (PMID 32633153)
- [the compound co-treated with Rifampin] results in decreased expression of CYP1A2 protein (PMID 32633153)
- Berberine inhibits the reaction [the compound results in increased expression of CYP2E1 mRNA] (PMID 22342832)
- [the compound co-treated with Rifampin co-treated with dendrobine] results in decreased expression of CYP2E1 mRNA (PMID 32633153)
- [the compound co-treated with Rifampin] results in decreased expression of CYP2E1 mRNA (PMID 32633153)
- NADP promotes the reaction [the compound results in decreased activity of CYP2E1 protein] (PMID 39047805)
- the compound inhibits the reaction [2-tert-butylhydroquinone results in increased expression of GCLC mRNA] (PMID 24128855)
- [Rifampin co-treated with the compound] results in increased activity of GOT1 protein (PMID 25886055)
- dendrobine inhibits the reaction [[the compound co-treated with Rifampin] results in increased expression of GPT protein] (PMID 32633153)
- [the compound co-treated with Rifampin] results in increased expression of GPT protein (PMID 32633153)
- [Rifampin co-treated with the compound] results in increased activity of GPT protein (PMID 25886055)
- HGF protein inhibits the reaction [[the compound co-treated with Rifampin] results in increased abundance of Reactive Oxygen Species] (PMID 23764483)
- the compound inhibits the reaction [2-tert-butylhydroquinone results in increased expression of HMOX1 mRNA] (PMID 24128855)
- LAMP1 affects the susceptibility to the compound (PMID 24848797)
- [the compound co-treated with Rifampin] results in increased expression of MIR186 mRNA (PMID 32633153)
- dendrobine inhibits the reaction [[the compound co-treated with Rifampin] results in increased expression of MIR295 mRNA] (PMID 32633153)
- [the compound co-treated with Rifampin] results in increased expression of MIR295 mRNA (PMID 32633153)
- the compound inhibits the reaction [2-tert-butylhydroquinone results in increased expression of NQO1 mRNA] (PMID 24128855)
- [the compound co-treated with Rifampin] results in decreased expression of PPARA protein (PMID 36347327)
- [the compound co-treated with Rifampin] results in decreased expression of PPARG protein (PMID 36347327)
- [Rifampin co-treated with the compound] results in decreased expression of SLC10A1 protein (PMID 25886055)

Effects on cell and tissue processes:
- the compound results in decreased actin filament capping, in Oocytes (PMID 33771660)
- the compound results in increased apoptotic process, in Oocytes (PMID 33771660)
- the compound results in increased bilirubin transport, in Liver (PMID 25886055)
- [Rifampin co-treated with the compound] results in increased bilirubin transport, in Liver (PMID 25886055)
- the compound results in decreased blastocyst development, in Embryo, Mammalian, Blastomeres (PMID 33771660)
- the compound inhibits the reaction [[9-cis-retinal results in increased cellular response to high light intensity] which results in increased cell death], in Photoreceptor Cells, Cell Line (PMID 24519941)
- the compound results in increased cellular response to DNA damage stimulus, in Oocytes (PMID 33771660)
- [the compound results in increased cellular response to DNA damage stimulus] which results in increased abundance of 8-Hydroxy-2'-Deoxyguanosine, in Oocytes (PMID 33771660)
- the compound results in increased D-alanine:2-oxoglutarate aminotransferase activity, in Liver (PMID 25886055)
- [Rifampin co-treated with the compound] results in increased D-alanine:2-oxoglutarate aminotransferase activity, in Liver (PMID 25886055)
- dendrobine inhibits the reaction [[[the compound co-treated with Rifampin] results in increased detection of oxidative stress] which results in decreased abundance of Glutathione], in Liver (PMID 32633153)
- dendrobine inhibits the reaction [[[the compound co-treated with Rifampin] results in increased detection of oxidative stress] which results in increased abundance of Malondialdehyde], in Liver (PMID 32633153)
- [the compound co-treated with Rifampin] results in increased detection of oxidative stress, in Liver (PMID 32633153)
- [[the compound co-treated with Rifampin] results in increased detection of oxidative stress] which results in decreased abundance of Glutathione, in Liver (PMID 32633153)
- [[the compound co-treated with Rifampin] results in increased detection of oxidative stress] which results in increased abundance of Malondialdehyde, in Liver (PMID 32633153)
- the compound results in decreased fat cell differentiation, in 3T3 Cells (PMID 24128855)
- the compound results in decreased fertilization, in Oocytes (PMID 33771660)
- the compound affects glutathione metabolic process, in Oocytes (PMID 33771660)
- [the compound affects glutathione metabolic process] which results in decreased abundance of Glutathione, in Oocytes (PMID 33771660)
- the compound results in decreased glutathione peroxidase activity, in Ovary (PMID 33771660)
- the compound results in increased glutathione transferase activity, in Ovary (PMID 33771660)
- the compound affects lipid catabolic process, in Ovary (PMID 33771660)
- [the compound affects lipid catabolic process] which results in increased abundance of Malondialdehyde, in Ovary (PMID 33771660)
- dendrobine inhibits the reaction [[the compound co-treated with Rifampin] results in increased lipid droplet formation], in Liver (PMID 32633153)
- [the compound co-treated with Rifampin] results in increased lipid droplet formation, in Liver (PMID 32633153)
- the compound results in decreased meiotic cell cycle process involved in oocyte maturation, in Oocytes (PMID 33771660)
- the compound results in decreased meiotic spindle organization, in Oocytes (PMID 33771660)
- the compound results in decreased mitochondrion organization, in Oocytes, Mitochondria (PMID 33771660)
- [the compound results in decreased mitochondrion organization] which results in decreased abundance of red dye CMXRos, in Oocytes, Mitochondria (PMID 33771660)
- the compound results in increased positive regulation of alkaline phosphatase activity, in Liver (PMID 25886055)
- [Rifampin co-treated with the compound] results in increased positive regulation of alkaline phosphatase activity, in Liver (PMID 25886055)
- the compound results in increased positive regulation of bile acid biosynthetic process, in Liver (PMID 25886055)
- [Rifampin co-treated with the compound] results in increased positive regulation of bile acid biosynthetic process, in Liver (PMID 25886055)
- the compound results in increased positive regulation of necrotic cell death, in Liver (PMID 25886055)
- [Rifampin co-treated with the compound] results in increased positive regulation of necrotic cell death, in Liver (PMID 25886055)
- [the compound results in increased positive regulation of reactive oxygen species biosynthetic process] which results in increased abundance of Malondialdehyde, in Liver (PMID 25886055)
- [[Rifampin co-treated with the compound] results in increased positive regulation of reactive oxygen species biosynthetic process] which results in increased abundance of Malondialdehyde, in Liver (PMID 25886055)
- the compound affects protoporphyrinogen IX metabolic process, in Liver (PMID 27438535)
- [the compound affects protoporphyrinogen IX metabolic process] which results in increased abundance of protoporphyrin IX, in Liver (PMID 27438535)
- the compound affects reactive oxygen species metabolic process, in Oocytes (PMID 33771660)
- [the compound affects reactive oxygen species metabolic process] which results in increased abundance of Reactive Oxygen Species, in Oocytes (PMID 33771660)
- the compound results in decreased superoxide dismutase activity, in Ovary (PMID 33771660)

Compound: Isoniazid (MeSH D007538)
